CLVS1: pathway-derived functional interactions
Reactome functional interaction network. Organism: Homo sapiens.

- CLVS1 is functionally linked, without direction, to [same complex] AP1B1, AP1G1, AP1M1, AP1M2, AP1S1, AP1S2, AP1S3, CLTC.